A mathematical model
Converted automatically from a diagram. The converter did not recognize some arrows, so a reaction below may stand for an inhibition or another kind of link.


Species
- Methylmalonyl-CoA: symbol species_0; initial 0; CHEBI:57327
- 3-Hydroxyiso-butyryl-CoA: symbol species_1; initial 0; CHEBI:62611
- ffbb2: symbol species_2; initial 0
- C5-Hydroxyacylcarnitine: symbol species_3; initial 0. AKA C5-OH Acylcarnitine ; no ID found in Pubchem, ChEBI, HMDB. Metabolite is considered a biomarker for several IMDs, see https://dshs.texas.gov/newborn/pdf/ACT-ElevatedC5-OH.pdf for details
- Methylglutaconic 
aciduria type IV: symbol species_4; initial 0; OMIM:250950
- 2-Hydroxy-3-methylvalerate: symbol species_5; initial 0; PubChem 10796774. aka 2-hydroxy-3-methylpentanoic acid
- C5-Hydroxyacylcarnitine: symbol species_6; initial 0. AKA C5-OH Acylcarnitine ; no ID found in Pubchem, ChEBI, HMDB. Metabolite is considered a biomarker for several IMDs, see https://dshs.texas.gov/newborn/pdf/ACT-ElevatedC5-OH.pdf for details
- Tiglylglycine: symbol species_7; initial 0; CHEBI:73018
- 3-Hydroxy-3-methylglutarate: symbol species_8; initial 0; CHEBI:30920
- b6044: symbol species_9; initial 0
- Hydratase: symbol species_10; initial 0; UniProt Q13825 AUH. AKA Methylglutaconyl-CoA hydratase
- 2-Methylbutyryl-
glycinuria: symbol species_11; initial 0; OMIM:610006
- Alpha-methyl-
acetoacetic aciduria: symbol species_12; initial 0; OMIM:203750
- C5-Hydroxyacylcarnitine: symbol species_13; initial 0. AKA C5-OH Acylcarnitine ; no ID found in Pubchem, ChEBI, HMDB. Metabolite is considered a biomarker for several IMDs, see https://dshs.texas.gov/newborn/pdf/ACT-ElevatedC5-OH.pdf for details
- MHBD: symbol species_14; initial 0; UniProt Q99714 HSD17B10
- HIBADH: symbol species_15; initial 0; UniProt P31937 HIBADH
- Isobutyryl-CoA
dehydrogensae deficency: symbol species_16; initial 0; OMIM:611283
- Isobutyryl-CoA: symbol species_17; initial 0; CHEBI:15479
- Isobutyrylcarnitine: symbol species_18; initial 0; CHEBI:73017
- 3-Aminoisobutyric acid: symbol species_19; initial 0; CHEBI:27389
- 3-Methylcrotonylglycine: symbol species_20; initial 0; CHEBI:68499
- 2-Hydroxyisovalerate: symbol species_21; initial 0; CHEBI:64669
- Ketolysis : symbol species_22; initial 0
- 2-Oxoisocaproate: symbol species_23; initial 0; CHEBI:17865
- Maple syrup 
urine disease
Maple syrup 
urine disease 1b
Maple syrup 
urine disease 1a
Maple syrup 
urine disease II: symbol species_24; initial 0
- Malonic 
aciduria: symbol species_25; initial 0; OMIM:248360
- BCAA aminotransferase 
deficency: symbol species_26; initial 0; OMIM:618850. AKA Hypervalinemia or hyperleucine-isoleucinemia; the link between this phenotype and the gene is provisional.
- Propionic 
acidemia: symbol species_27; initial 0; OMIM:232000
- febe6: symbol species_28; initial 0
- BCAT2: symbol species_29; initial 0; UniProt O15382 BCAT2
- 2-Oxoisocaproate: symbol species_30; initial 0; CHEBI:17865
- 3-Methylglutarate: symbol species_31; initial 0
- Ethylmalonic acid: symbol species_32; initial 0; CHEBI:741548
- c9754: symbol species_33; initial 0
- f5b47: symbol species_34; initial 0
- d93ba: symbol species_35; initial 0
- E3 (aka DLD): symbol species_36; initial 0; UniProt P09622 DLD
- E1 (beta): symbol species_37; initial 0; UniProt P21953 BCKDHB. E1 uses thiamine pyrophosphate (TPP) as a catalytic cofactor.
- BCAT1: symbol species_38; initial 0; UniProt P54687 BCAT1
- 3-Hydroxybutyrate: symbol species_39; initial 0; CHEBI:37054
- Methacrylic acid conjugates:: symbol species_40; initial 0
- Propionyl-CoA: symbol species_41; initial 0; CHEBI:57392. AKA propanoyl-CoA in Rhea
- 3-Hydroxyisovalerate: symbol species_42; initial 0; CHEBI:82957
- Hydratase: symbol species_43; initial 0
- Propionylglycine: symbol species_44; initial 0; CHEBI:89836
- 3-Hydroxyisovalerate: symbol species_45; initial 0; CHEBI:82957
- f24e0: symbol species_46; initial 0
- 3-Hydroxy-3-
methylglutaric aciduria: symbol species_47; initial 0; OMIM:246450
- 2-Methylbutyryl-CoA: symbol species_48; initial 0; CHEBI:57336. AKA 2-methylbutanoyl-CoA
- Methylmalonic 
acidemia: symbol species_49; initial 0; OMIM:251000
- E2 (aka DBT): symbol species_50; initial 0; UniProt P11182 DBT
- E2 (aka DBT): symbol species_51; initial 0; UniProt P11182 DBT
- e5dc1: symbol species_52; initial 0
- 3-Methyl-glutaconyl-CoA: symbol species_53; initial 0; CHEBI:57346
- 2-Oxoisovalerate: symbol species_54; initial 0; CHEBI:11851
- Methylmalonic acid: symbol species_55; initial 0; CHEBI:30860
- 3-Hydroxyisovalerate: symbol species_56; initial 0; CHEBI:82957
- 2-Methyl-3-hydroxy-
butyryl-CoA 
dehydrogenase deficiency: symbol species_57; initial 0; OMIM:300438
- dfc8b: symbol species_58; initial 0
- 3-Hydroxy-3-methylglutaryl-CoA: symbol species_59; initial 0; CHEBI:43074
- S-2-carboxypropylcysteamine: symbol species_60; initial 0; CHEBI:184285
- Combined 
MMA and MA: symbol species_61; initial 0; OMIM:614245
- a5d6e: symbol species_62; initial 0
- c67b0: symbol species_63; initial 0
- Malonylcarnitine: symbol species_64; initial 0; CHEBI:73028
- 2-Methylbutyrylcarnitine: symbol species_65; initial 0; CHEBI:73026
- 2-Hydroxyisovalerate: symbol species_66; initial 0; CHEBI:64669. aka 2-hydroxy-3-methylbutyrate
- Tiglylglycine: symbol species_67; initial 0; CHEBI:73018
- 2-Oxo-3-methylvalerate: symbol species_68; initial 0; CHEBI:28654. AKA 3-methyl-2-oxovalerate, a Branched-chain-keto acid (BCKA)
- b97f7: symbol species_69; initial 0
- f8c68: symbol species_70; initial 0
- f1923: symbol species_71; initial 0
- e805e: symbol species_72; initial 0
- dbce0: symbol species_73; initial 0
- 3-Hydroxyisobutyrate: symbol species_74; initial 0; CHEBI:62638
- Malonylcarnitine: symbol species_75; initial 0; CHEBI:73028
- R,S-Methylcitrate: symbol species_76; initial 0; CHEBI:10860. aka (2R,3S)-2-methylcitrate(3−)
- Tiglycarnitine: symbol species_77; initial 0; CHEBI:71179
- L-Valine: symbol species_78; initial 0; CHEBI:57762
- Methylmalonate: symbol species_79; initial 0; CHEBI:17453
- e19e5: symbol species_80; initial 0
- Isovaleric acidemia: symbol species_81; initial 0; OMIM:243500
- Malonate: symbol species_82; initial 0; CHEBI:15792
- Aminotransferase: symbol species_83; initial 0; EC 2.6.1.42
- MCC alpha: symbol species_84; initial 0; UniProt Q96RQ3 MCCC1. "alpha subunit is covalently bound to biotin, which is essential for the ATP-dependent carboxylation". Source: [https://en.wikipedia.org/wiki/Methylcrotonyl-CoA_carboxylase#Protein]
- 3-Methylglutarylcarnitine: symbol species_85; initial 0; CHEBI:70857
- E3 (aka DLD): symbol species_86; initial 0; UniProt P09622 DLD
- 2-Methylacetoacetic acid: symbol species_87; initial 0; CHEBI:37079
- 3-Hydroxyisobutyrylcarnitine: symbol species_88; initial 0; PubChem 129692225. aka 3-Hydroxyisobutyryl-carnitine
- Beta-ketothiolase: symbol species_89; initial 0; UniProt P24752 ACAT1. AKA ACAT1, confirmed with disorder Table from book and link to UniProt from Rhea
- BCAA aminotransferase 
deficency: symbol species_90; initial 0; OMIM:238340. AKA Hypervalinemia or hyperleucine-isoleucinemia; the link between this phenotype and the gene is provisional.
- e710a: symbol species_91; initial 0
- Methylmalonylcarnitine: symbol species_92; initial 0; CHEBI:73031
- L-Leucine: symbol species_93; initial 0; CHEBI:15603
- 3-Methylglutaconate: symbol species_94; initial 0; CHEBI:133513
- 2-Hydroxyisocaproate: symbol species_95; initial 0; CHEBI:133577
- Ketone body synthesis : symbol species_96; initial 0
- alloisoleucine: symbol species_97; initial 0; CHEBI:43433. Connection of this metabolite to pathway is unclear, figure in book links this to the protein?) Assumed to be the L-form, according to [https://en.wikipedia.org/wiki/Isoleucine] Table with isomers, where the synonym of L-alloisoleucine is alloisoleucine.
- Isoleucine: symbol species_98; initial 0; CHEBI:24898
- Malonic acid: symbol species_99; initial 0; CHEBI:30794
- 3-Hydroxyisovalerate: symbol species_100; initial 0; CHEBI:82957
- L-Isoleucine: symbol species_101; initial 0; CHEBI:17191
- MMSDH: symbol species_102; initial 0; UniProt Q02252 ALDH6A1. AKA ALDH6A1
- BCAT2: symbol species_103; initial 0; UniProt O15382 BCAT2
- e6b7a: symbol species_104; initial 0
- Tiglylgycine: symbol species_105; initial 0; CHEBI:73018
- 2-Oxo-3-methylvalerate: symbol species_106; initial 0; CHEBI:28654. AKA 3-methyl-2-oxovalerate, a Branched-chain-keto acid (BCKA)
- BCKDH: symbol species_107; initial 0
- E1 (alpha): symbol species_108; initial 0; UniProt P12694 BCKDHA. E1 uses thiamine pyrophosphate (TPP) as a catalytic cofactor.
- HIBCH: symbol species_109; initial 0; UniProt Q6NVY1 HIBCH
- Tiglylglycine: symbol species_110; initial 0; CHEBI:73018
- Isovalerylglycine: symbol species_111; initial 0; CHEBI:70984
- 3-Hydroxyisobutyryl-CoA
decylase deficency: symbol species_112; initial 0; OMIM:250620
- Isovaleryglucuronide: symbol species_113; initial 0; PubChem 137383
- Aminotransferase: symbol species_114; initial 0; EC 2.6.1.42
- E3 (aka DLD): symbol species_115; initial 0; UniProt P09622 DLD
- MCC alpha: symbol species_116; initial 0; UniProt Q9HCC0 MCCC2
- Aminotransferase: symbol species_117; initial 0; EC 2.6.1.42
- Leucine: symbol species_118; initial 0; CHEBI:25017
- BCAT1: symbol species_119; initial 0; UniProt P54687 BCAT1
- Methylmalonate semialdehyde: symbol species_120; initial 0; CHEBI:62413
- Isobutyrylglycine: symbol species_121; initial 0; CHEBI:70979
- 2-Methyl-3-hydroxybutyrate: symbol species_122; initial 0; CHEBI:78554
- Methacrylyl-CoA: symbol species_123; initial 0; CHEBI:62500. AKA (2E)-2-methylpropenoyl-CoA (Rhea match)
- cc0af: symbol species_124; initial 0
- E1 (alpha): symbol species_125; initial 0; UniProt P12694 BCKDHA. E1 uses thiamine pyrophosphate (TPP) as a catalytic cofactor.
- ad319: symbol species_126; initial 0
- 2-Oxo-isovalerate: symbol species_127; initial 0; CHEBI:11851
- E1 (beta): symbol species_128; initial 0; UniProt P21953 BCKDHB. E1 uses thiamine pyrophosphate (TPP) as a catalytic cofactor.
- 3-Hydroxypropionate: symbol species_129; initial 0; CHEBI:16510
- 3-Methylglutarate: symbol species_130; initial 0
- E1 (alpha): symbol species_131; initial 0; UniProt P12694 BCKDHA. E1 uses thiamine pyrophosphate (TPP) as a catalytic cofactor.
- ACSF3: symbol species_132; initial 0; UniProt Q4G176 ACSF3
- Malonyl-CoA: symbol species_133; initial 0; CHEBI:15531. Potentially interesting Rhea ID: https://www.rhea-db.org/rhea/18817 , for reaction with malonate and Acetyl-CoA, however no directionality known.
- BCAT2: symbol species_134; initial 0; UniProt O15382 BCAT2
- 3-Hydroxypropionate: symbol species_135; initial 0; CHEBI:16510
- ACADSB: symbol species_136; initial 0; UniProt P45954 ACADSB. MBD is abbreviation for disorder, not for the protein/gene
- 3-Hydroxyisobutyrate
dehydrogenase deficiency: symbol species_137; initial 0; OMIM:236795
- 2-Methyl-3-hydroxy-butyryl-CoA: symbol species_138; initial 0; CHEBI:165613
- 4-Hydroxyisovaleric acid: symbol species_139; initial 0; PubChem 131760
- 3-Methylcrotonylglycine: symbol species_140; initial 0; CHEBI:68499
- 2-Hydroxyisovalerate: symbol species_141; initial 0; CHEBI:64669
- Ethylmalonic acid: symbol species_142; initial 0; CHEBI:741548
- c52f0: symbol species_143; initial 0
- 3-Hydroxyhexanoyl-carnitine: symbol species_144; initial 0; PubChem 131770386
- 3-Hydroxyisobutyrylcarnitine: symbol species_145; initial 0; PubChem 129692225. aka 3-Hydroxyisobutyryl-carnitine
- 2-Ethylhydracrylic acid: symbol species_146; initial 0; CHEBI:82956
- PCCA: symbol species_147; initial 0; UniProt P05165 PCCA
- 2-Methylaceto-acetyl-CoA: symbol species_148; initial 0; CHEBI:57335. AKA 2-methyl-3-oxobutanoyl-CoA
- 3-Methylglutaconate: symbol species_149; initial 0; CHEBI:133513
- 3-Hydroxyisobutyrate: symbol species_150; initial 0; CHEBI:62638. AKA (S)-3-hydroxy-2-methylpropanoate in Rhea
- R,S-Methylcitrate: symbol species_151; initial 0; CHEBI:10860. aka (2R,3S)-2-methylcitrate(3−)
- E2 (aka DBT): symbol species_152; initial 0; UniProt P11182 DBT
- 3-Methylcrotonyl-CoA: symbol species_153; initial 0; CHEBI:57344
- Succinyl-CoA: symbol species_154; initial 0; CHEBI:57292
- BCKDH: symbol species_155; initial 0
- d0b1c: symbol species_156; initial 0
- Beta-alanine: symbol species_157; initial 0; CHEBI:16958
- Methylmalonate semialdehyde 
dehydrogenase deficiency: symbol species_158; initial 0; OMIM:603178
- Ketone Bodies: symbol species_159; initial 0; CHEBI:73693
- Isovalerylcarnitine: symbol species_160; initial 0; CHEBI:73025
- 3-Hydroxyisobutyrate: symbol species_161; initial 0; CHEBI:62638
- Malonyl-CoA 
decarboxylase: symbol species_162; initial 0; UniProt O95822 MLYCD. AKA MLYCD
- Tiglylcarnitine: symbol species_163; initial 0; CHEBI:71179
- E1 (beta): symbol species_164; initial 0; UniProt P21953 BCKDHB. E1 uses thiamine pyrophosphate (TPP) as a catalytic cofactor.
- Acetoacetate: symbol species_165; initial 0; CHEBI:13705
- Methylmalonate: symbol species_166; initial 0; CHEBI:17453
- 2-Methylbutyrylglycine: symbol species_167; initial 0; CHEBI:86366. AKA N-(2-methylbutanoyl)glycine
- Propionylcarnitine: symbol species_168; initial 0; CHEBI:28867
- Valine: symbol species_169; initial 0; CHEBI:27266
- 3-Hydroxypropionic acid: symbol species_170; initial 0; CHEBI:33404
- f2cff: symbol species_171; initial 0
- HMG-CoA lyase: symbol species_172; initial 0; UniProt Q8TB92 HMGCLL1
- IVD: symbol species_173; initial 0; UniProt P26440 IVD
- Mutase: symbol species_174; initial 0; UniProt P22033 MMUT. AKA MMUT, confired by Rhea linking to UniProt and Table in book on disorders.
- 2-Methyl-3-hydroxybutyrate: symbol species_175; initial 0; CHEBI:78554
- Tiglyl-CoA: symbol species_176; initial 0; CHEBI:15478. AKA 2-methylcrotonoyl-CoA
- 2-Methyl-3-hydroxybutyryl-carnitine: symbol species_177; initial 0; PubChem 129663780. aka 2-Methyl-3-hydroxybutyrylcarnitine, 2-Methyl-3-hydroxy-butyrylcarnitine, 2-Methyl-3-hydroxy-butyryl-carnitine, 2-Methyl-3-hydroxybutyryl-carnitine, 2-Methyl-3-hydroxybutyryl carnitine
- SCEH: symbol species_178; initial 0; UniProt P30084 ECHS1. aka ECHS1, protein confirmed by Rhea and UniProt
- BCAT1: symbol species_179; initial 0; UniProt P54687 BCAT1
- 2-Methyl-3-hydroxy-butyrylcarnitine: symbol species_180; initial 0; PubChem 129663780. aka 2-Methyl-3-hydroxybutyrylcarnitine, 2-Methyl-3-hydroxy-butyrylcarnitine, 2-Methyl-3-hydroxy-butyryl-carnitine, 2-Methyl-3-hydroxybutyryl-carnitine, 2-Methyl-3-hydroxybutyryl carnitine
- Biotin: symbol species_181; initial 0; CHEBI:15956. "alpha subunit is covalently bound to biotin, which is essential for the ATP-dependent carboxylation". Source: [https://en.wikipedia.org/wiki/Methylcrotonyl-CoA_carboxylase#Protein]
- dc353: symbol species_182; initial 0
- PCCB: symbol species_183; initial 0; UniProt P05166 PCCB
- BCKDH: symbol species_184; initial 0
- Methylmalonic acid: symbol species_185; initial 0; CHEBI:30860
- Malonic acid: symbol species_186; initial 0; CHEBI:30794
- Propionylcarnitine: symbol species_187; initial 0; CHEBI:28867
- Isovaleryl-CoA: symbol species_188; initial 0; CHEBI:57345
- Acetyl-CoA: symbol species_189; initial 0; CHEBI:57288
- S-2-carboxypropylcysteine: symbol species_190; initial 0; PubChem 129651610. AKA S-2-carboxypropyl-cysteine; annotated based on closest match in PubChem compound (carboxypropyl-cysteine, which doesn't specifiy the location and orientation of the carboxypropyl group).
- IBD: symbol species_191; initial 0; UniProt Q9UKU7 ACAD8
- Methylcrotonyl
glycinuria: symbol species_192; initial 0; OMIM:210200
- Isovaleric acid: symbol species_193; initial 0; CHEBI:28484

Reactions
1. id8fcbe9f7 (biochemical reaction): Methacrylyl-CoA => 3-Hydroxyiso-butyryl-CoA
   catalyst: SCEH
   rhea 31176
2. id611873a1 (biochemical reaction): 3-Hydroxyiso-butyryl-CoA => 3-Hydroxyisobutyrate (species_150) + 3-Hydroxyisobutyryl-CoA
decylase deficency
   catalyst: HIBCH
   rhea 31252
3. id37985da4 (biochemical reaction): 3-Methylcrotonyl-CoA => 3-Methyl-glutaconyl-CoA
   modifier: Methylcrotonyl
glycinuria
   catalyst: c52f0
   rhea 13590
4. abc42 (biochemical reaction): 2-Methylbutyryl-CoA => Tiglyl-CoA + 2-Methylbutyryl-
glycinuria
   catalyst: ACADSB
   rhea 31120
5. id10fd580 (biochemical reaction): 3-Hydroxyiso-butyryl-CoA => b97f7
6. idf2011359 (biochemical reaction): Methylmalonate semialdehyde => f2cff
7. ida16714cd (biochemical reaction): L-Leucine => 2-Oxoisocaproate (species_23)
   modifier: BCAA aminotransferase 
deficency (species_90)
   catalyst: e6b7a
8. id160c8fdd (biochemical reaction): L-Isoleucine => 2-Oxo-3-methylvalerate (species_68) + BCAA aminotransferase 
deficency (species_26) + alloisoleucine
   catalyst: f8c68
   rhea 24802
9. id583c6dad (biochemical reaction): L-Valine => 2-Oxo-isovalerate + BCAA aminotransferase 
deficency (species_26)
   catalyst: f24e0
   rhea 22913
10. ide4db362c (biochemical reaction): Methylmalonyl-CoA => f5b47
11. idadbcac2f (biochemical reaction): Propionyl-CoA => Methylmalonyl-CoA + Propionic 
acidemia
   catalyst: dc353
   rhea 23721
   Reaction confirmed by UniProt linked to Rhea
12. idca1d34b0 (biochemical reaction): Isobutyryl-CoA => c67b0
13. id1145c48c (biochemical reaction): Ketone Bodies => Ketone body synthesis 
14. id97316b03 (biochemical reaction): Propionyl-CoA => e19e5
15. id2f186315 (biochemical reaction): L-Leucine => Leucine
16. id811675aa (biochemical reaction): Tiglyl-CoA => Tiglylglycine (species_7)
17. ba41d (biochemical reaction): Tiglyl-CoA => 2-Methyl-3-hydroxy-butyryl-CoA
   catalyst: Hydratase (species_43)
   rhea 31121
18. id41904cef (biochemical reaction): Methylmalonate (species_79) => Methylmalonyl-CoA + Combined 
MMA and MA
   catalyst: ACSF3
   rhea 17347
19. c5798 (biochemical reaction): 2-Methyl-3-hydroxy-butyryl-CoA => 2-Methylaceto-acetyl-CoA + 2-Methyl-3-hydroxy-
butyryl-CoA 
dehydrogenase deficiency
   catalyst: MHBD
   rhea 13282
20. idc61fa0f3 (biochemical reaction): 3-Hydroxy-3-methylglutaryl-CoA => ad319
21. idae06219d (biochemical reaction): Isovaleryl-CoA => febe6
22. id3d3b6af3 (biochemical reaction): 2-Methyl-3-hydroxy-butyryl-CoA => c9754
23. idb4e26f7e (biochemical reaction): Malonyl-CoA => Acetyl-CoA + Malonic 
aciduria
   catalyst: Malonyl-CoA 
decarboxylase
24. idc893cb72 (catalysis): e805e => f1923
25. idd709a55f (biochemical reaction): 2-Oxo-3-methylvalerate (species_68) => e5dc1
26. id1dd6116b (biochemical reaction): 3-Hydroxy-3-methylglutaryl-CoA => Acetoacetate + Acetyl-CoA
   catalyst: HMG-CoA lyase
   modifier: 3-Hydroxy-3-
methylglutaric aciduria
   rhea 24405
27. id690763ce (biochemical reaction): 3-Methyl-glutaconyl-CoA => dbce0
28. idaa1d5464 (biochemical reaction): 2-Methylaceto-acetyl-CoA => d0b1c
29. fce86 (biochemical reaction): 3-Methyl-glutaconyl-CoA => 3-Hydroxy-3-methylglutaryl-CoA
   catalyst: Hydratase (species_10)
   modifier: Methylglutaconic 
aciduria type IV
   rhea 21538
30. idd51900f8 (biochemical reaction): 2-Oxoisocaproate (species_23) => Isovaleryl-CoA
   modifier: Maple syrup 
urine disease
Maple syrup 
urine disease 1b
Maple syrup 
urine disease 1a
Maple syrup 
urine disease II
   catalyst: BCKDH (species_184)
   rhea 25178
31. id37f6d0ef (biochemical reaction): 2-Oxoisocaproate (species_23) => dfc8b
32. ida0e78bbd (biochemical reaction): 2-Oxo-isovalerate => ffbb2
33. idc9236802 (biochemical reaction): Methylmalonate semialdehyde => Propionyl-CoA + Methylmalonate semialdehyde 
dehydrogenase deficiency
   catalyst: MMSDH
   rhea 31048
34. idba2cc6d1 (biochemical reaction): Ketone Bodies => Ketolysis 
35. idcf9b83b0 (biochemical reaction): 2-Oxo-isovalerate => Isobutyryl-CoA + Maple syrup 
urine disease
Maple syrup 
urine disease 1b
Maple syrup 
urine disease 1a
Maple syrup 
urine disease II
   catalyst: BCKDH (species_155)
   rhea 13458
36. id49271be2 (biochemical reaction): Malonate => Malonyl-CoA + Combined 
MMA and MA
   catalyst: ACSF3
   rhea 32140
37. id361c5902 (biochemical reaction): 3-Hydroxyiso-butyryl-CoA => Methacrylic acid conjugates:
38. id459d8b6d (biochemical reaction): 2-Methylbutyryl-CoA => cc0af
39. id67c7a8d8 (biochemical reaction): 3-Hydroxyisobutyrate (species_150) => Methylmalonate semialdehyde + 3-Hydroxyisobutyrate
dehydrogenase deficiency
   catalyst: HIBADH
   rhea 31276
40. id67054a58 (biochemical reaction): L-Valine => Valine
41. idf93a446d (biochemical reaction): Isovaleryl-CoA => 3-Methylcrotonyl-CoA
   modifier: Isovaleric acidemia
   catalyst: IVD
   rhea 31064
   Annotated with RHEA:31064 (uses FAD) iso RHEA:12277 (which uses flavoproteins, unlikely being used in this reaction). Rhea links out to correct Uniprot ID, however Uniprot only provides later Rhea-ID.
42. idd1632aa9 (biochemical reaction): Malonyl-CoA => e710a
43. idf4584f8 (biochemical reaction): L-Isoleucine => Isoleucine
44. idb964a763 (biochemical reaction): 3-Hydroxyisobutyrate (species_150) => d93ba
45. idc4afd1ea (biochemical reaction): 3-Methylcrotonyl-CoA => a5d6e
46. id85b8529e (biochemical reaction): Methylmalonyl-CoA => Succinyl-CoA + Methylmalonic 
acidemia
   catalyst: Mutase
   rhea 22889
47. id33cafbd (biochemical reaction): Acetoacetate => b6044
48. e35e9 (biochemical reaction): 2-Methylaceto-acetyl-CoA => Acetyl-CoA + Propionyl-CoA + Alpha-methyl-
acetoacetic aciduria
   catalyst: Beta-ketothiolase
   rhea 30721
49. ide4aabdb (biochemical reaction): Isobutyryl-CoA => Methacrylyl-CoA + Isobutyryl-CoA
dehydrogensae deficency
   catalyst: IBD
   rhea 31096
50. f0d2e (biochemical reaction): 2-Oxo-3-methylvalerate (species_68) => 2-Methylbutyryl-CoA + Maple syrup 
urine disease
Maple syrup 
urine disease 1b
Maple syrup 
urine disease 1a
Maple syrup 
urine disease II
   catalyst: BCKDH (species_107)
   No Rhea ID found

This is WP4686 (SBML model, repository BiGCAT-UM/imd-pathway-curation).



This pathway shows disorders related to leucine, isoleusine and valine metabolism. These three substrates are part of a group of chemicals called Branched-chain amino acids (BCAAs), which are essential nutrients and can be found in meat, dairy, and legumes. BCAAs stimulate the building of protein in muscle and possibly reduce muscle breakdown. Disorders resulting from an enzyme defect are highlighted in pink. This pathway was inspired by Chapter 7 of the book of Blau (ISBN 3642403360 (978-3642403361)). This pathway shows disorders related to leucine, isoleusine and valine metabolism. Disorders resulting from an enzyme defect are highlighted in pink. This pathway was inspired by Chapter 7 of the book of Blau (ISBN 3642403360 (978-3642403361)).
[ARROW:id3b89032e] Invalid interaction type "ARROW" as an output from reaction. [ARROW:idd056f001] Invalid interaction type as an input to reaction. [ARROW:fc95c] Invalid interaction type "ARROW" as an output from reaction. [ARROW:c7898] Invalid interaction type "ARROW" as an output from reaction. [ARROW:a4751] Invalid interaction type "ARROW" as an output from reaction. [ARROW:f3882] Invalid interaction type as an input to reaction. [ARROW:idb684c037] Invalid interaction type "ARROW" as an output from reaction. [ARROW:idd023893d] Invalid interaction type "ARROW" as an output from reaction. [ARROW:idf5fda790] Invalid interaction type as an input to reaction. [ARROW:id4386753a] Invalid interaction type as an input to reaction. [ARROW:id2dffe823] Invalid interaction type "ARROW" as an output from reaction. [ARROW:cfd57] Invalid interaction type "ARROW" as an output from reaction. [ARROW:id98e1367] Invalid interaction type "ARROW" as an output from reaction. [ARROW:idb7306ad7] Invalid interaction type "ARROW" as an output from reaction. [ARROW:aa86d] Invalid interaction type "ARROW" as an output from reaction. [ARROW:b68c8] Invalid interaction type "ARROW" as an output from reaction. [ARROW:c9be6] Invalid interaction type as an input to reaction. [ARROW:idfb02b98e] Invalid interaction type "ARROW" as an output from reaction. [ARROW:d43ab] Invalid interaction type as an input to reaction. [ARROW:idcf19cfcc] Invalid interaction type "ARROW" as an output from reaction. [ARROW:a87ce] Invalid interaction type "ARROW" as an output from reaction. [ARROW:e6143] Invalid interaction type "ARROW" as an output from reaction. [ARROW:beae6] Invalid interaction type "ARROW" as an output from reaction. [Label:c26a8] Label cannot be part of reaction. Tranforming to Unknown [Label:b57ab] Label cannot be part of reaction. Tranforming to Unknown [Label:b1b0b] Label cannot be part of reaction. Tranforming to Unknown [Label:a35e9] Label cannot be part of reaction. Tranforming to Unknown [Label:fb311] Label cannot be part of reaction. Tranforming to Unknown [Label:b0400] Label cannot be part of reaction. Tranforming to Unknown [Label:ae1d2] Label cannot be part of reaction. Tranforming to Unknown [Label:b70aa] Label cannot be part of reaction. Tranforming to Unknown [Label:f832a] Label cannot be part of reaction. Tranforming to Unknown [Label:f6240] Label cannot be part of reaction. Tranforming to Unknown [Label:fa309] Label cannot be part of reaction. Tranforming to Unknown [Label:c0dd1] Label cannot be part of reaction. Tranforming to Unknown [Label:bc2f7] Label cannot be part of reaction. Tranforming to Unknown [Label:e1d74] Label cannot be part of reaction. Tranforming to Unknown [Label:b83e5] Label cannot be part of reaction. Tranforming to Unknown [Label:df1b5] Label cannot be part of reaction. Tranforming to Unknown [Label:d0803] Label cannot be part of reaction. Tranforming to Unknown [Label:e832e] Label cannot be part of reaction. Tranforming to Unknown [Label:a57b0] Label cannot be part of reaction. Tranforming to Unknown [BiopaxReference:e9a] Publication type is not supported.